Organism: Homo sapiens

Regulation collected from pathway and interaction resources:
1. EFNA1 (Ephrin-A1) activates [this gene product] [CellCall, CellTalkDB, Fantom5, HPMR, HPRD, Ramilowski2015, Reactome, SIGNOR, STRING, SignaLink3, Wang, connectomeDB2020, iTALK; PMID 11114742, 8755474, 9330863, 9576626, 23331499]
2. EFNA2 (Ephrin-A2) activates [this gene product] [CellCall, CellTalkDB, Fantom5, HPMR, Ramilowski2015, SIGNOR, STRING, SignaLink3, Wang, connectomeDB2020, iTALK; PMID 11114742, 9330863, 10072375, 23331499, 9576626]
3. EFNA4 (Ephrin-A4) activates [this gene product] [CellCall, CellTalkDB, Fantom5, HPMR, HPRD, Ramilowski2015, Reactome, SignaLink3, Wang, connectomeDB2020, iTALK; PMID 11114742, 10607706, 9330863, 23331499, 9576626]
4. EFNA3 (Ephrin-A3) activates [this gene product] [CellCall, CellTalkDB, Fantom5, HPMR, Ramilowski2015, STRING, SignaLink3, Wang, connectomeDB2020, iTALK; PMID 11114742, 9330863, 23331499, 9576626]
5. EFNA5 (Ephrin-A5) activates [this gene product] [CellCall, CellTalkDB, Fantom5, HPMR, Ramilowski2015, STRING, SignaLink3, Wang, connectomeDB2020, iTALK; PMID 11114742, 9330863, 23331499, 9576626]
6. EFNB1 (Ephrin-B1) acts on [this gene product] [CellTalkDB, Fantom5, STRING, iTALK; PMID 32196115]
7. EFNB2 (Ephrin-B2) acts on [this gene product] [CellTalkDB, Fantom5, Ramilowski2015, STRING, connectomeDB2020, iTALK; PMID 10648835]
8. GPHA2 (Glycoprotein hormone alpha-2) acts on [this gene product] [CellTalkDB; PMID 32103204]
9. Small molecules without a cited paper, each acts on [this gene product]: 3081361, 36314, 41867 [CancerDrugsDB]
10. Binding partners, no direction known: EPHA2 [HINT, IntAct; PMID 33961781, 35384245]

Intercellular roles and location: adhesion, cell adhesion, cell surface, extracellular, intracellular, plasma membrane, plasma membrane transmembrane, receptor, transmembrane
SignaLink pathways: Receptor tyrosine kinase

Target: EPHA6
Identifier: Q9UF33
Protein name: Ephrin type-A receptor 6